S-adenosylmethioninamine biosynthesis in Clostridium botulinum (strain Eklund 17B / Type B)

Class: Amine and polyamine biosynthesis

Sub-pathway: S-adenosylmethioninamine from S-adenosyl-L-methionine
Step 1 of 1: S-adenosylmethionine decarboxylase proenzyme, gene speD (CLL_A1011), UniProt B2TML8, EC 4.1.1.50
  S-adenosyl-L-methionine + H(+) = S-adenosyl 3-(methylsulfanyl)propylamine + CO2 [RHEA:15981]
  Cofactors: pyruvate
  Evidence for the pathway: by sequence model
